Model for abscission checkpoint regulation by ATR and Chk1
ATR and a Chk1-Aurora B pathway coordinate postmitotic genome surveillance with cytokinetic abscission. Douglas R. Mackay, et al. Mol Biol Cell. 2015 Jun 15;26(12):2217-2226. PMC4462940, F6

Model for abscission checkpoint regulation by ATR and Chk1. DNA lesions in postmitotic cells (depicted schematically in one nucleus; yellow hatches) trigger activation of a signaling pathway via ATR. This feeds into the abscission checkpoint via the central regulatory node of Chk1 and the downstream kinase Aurora B to delay abscission. Recruitment of 53BP1 (green circles), and likely other factors that protect DNA lesions during genome surveillance, would eventually lead to suppression of this signaling path when these lesions are properly poised for repair. Although the molecular network is not yet defined, other signals (e.g., those triggered by tension forces) feed independently into the Chk1-Aurora B pathway to further control abscission timing.
